# Solute carrier family 2, facilitated glucose transporter member 7 (gene SLC2A7, UniProt Q6PXP3, HMDBP11768, locus 1p36.2); also called Glucose transporter type 7, GLUT-7

Organism: Homo sapiens
Specific function: High-affinity transporter for glucose and fructose Does not transport galactose, 2-deoxy-d-glucose and xylose.

## Gene Ontology
Biological process: carbohydrate transport; transmembrane transport
Cellular component: integral to membrane; plasma membrane
Molecular function: substrate-specific transmembrane transporter activity